Reaction: 2 a reduced ferredoxin [iron-sulfur] cluster (MNXM169) + 2 H(+) (MNXM1) + (2S)-1-O-(7Z,10Z)-hexadecadienoyl-2-O-linoleoyl-3-O-beta-D-galactopyranosyl-sn-glycerol (MNXM6594) + O2 (MNXM735438) = 2 an oxidized ferredoxin [iron-sulfur] cluster (MNXM178) + 1-18:3-2-16:2-monogalactosyldiacylglycerol (MNXM7981) + 2 H2O (WATER)
Mass and charge balanced.
Compounds:
- a reduced ferredoxin [iron-sulfur] cluster (MNXM169; metacycM:Reduced-ferredoxins), Fe2S2*8, charge 1, SMILES [*][*][Fe+2]1([*][*])[S-2][Fe+3]([*][*])([*][*])[S-2]1
- H(+) (MNXM1; mnx:PROTON), H, charge 1, SMILES [H+]
- (2S)-1-O-(7Z,10Z)-hexadecadienoyl-2-O-linoleoyl-3-O-beta-D-galactopyranosyl-sn-glycerol (MNXM6594; chebi:83006), C43H74O10, charge 0, SMILES CCCCC/C=C\C/C=C\CCCCCCCC(=O)OC[C@H](CO[C@@H]1O[C@H](CO)[C@H](O)[C@H](O)[C@H]1O)OC(=O)CCCCC/C=C\C/C=C\CCCCC
- O2 (MNXM735438; chebi:15379), O2, charge 0, SMILES O=O
- an oxidized ferredoxin [iron-sulfur] cluster (MNXM178; metacycM:Oxidized-ferredoxins), Fe2S2*8, charge 2, SMILES [*][*][Fe+3]1([*][*])[S-2][Fe+3]([*][*])([*][*])[S-2]1
- 1-18:3-2-16:2-monogalactosyldiacylglycerol (MNXM7981; metacycM:CPD-8078), C43H72O10, charge 0, SMILES CC/C=C\C/C=C\C/C=C\CCCCCCCC(=O)OC[C@H](CO[C@@H]1O[C@H](CO)[C@H](O)[C@H](O)[C@H]1O)OC(=O)CCCCC/C=C\C/C=C\CCCCC
- H2O (WATER; mnx:WATER), H2O, charge 0, SMILES [H]O[H]

The same reaction in each source database:
- MetaCyc: 1-18:2-2-16:2-monogalactosyldiacylglycerol + dioxygen + 2 a reduced ferredoxin [iron-sulfur] cluster + 2 H+ => 1-18:3-2-16:2-monogalactosyldiacylglycerol + 2 H2O + 2 an oxidized ferredoxin [iron-sulfur] cluster

Names: sn-2 acyl-lipid omega-3 desaturase (ferredoxin)
EC numbers: 1.14.19.35 (sn-2 acyl-lipid omega-3 desaturase (ferredoxin))
Source identifiers: MetaCyc RXN-8299
MetaNetX MNXR122236
